3 reactions in ModelSEED biochemistry, ordered through shared intermediates.

1. L-arogenate:NAD+ oxidoreductase (rxn00525): NAD + Pretyrosine => NADH + CO2 + L-Tyrosine. EC 1.3.1.43, 1.3.1.79
2. Chorismate pyruvatemutase (rxn01256): Chorismate => Prephenate. EC 5.4.99.5
3. L-arogenate:2-oxoglutarate aminotransferase (rxn05036): 2-Oxoglutarate + Pretyrosine <=> L-Glutamate + Prephenate. EC 2.6.1.79; dG'0 -2.0 +/- 0.5 kcal/mol (eQuilibrator)

These steps belong to the MetaCyc pathway L-tyrosine biosynthesis III.
Classes: L-tyrosine Biosynthesis; Proteinogenic Amino Acid Biosynthesis; Amino Acid Biosynthesis